MNXR144358: ketohexokinase

Reaction: alpha-L-sorbopyranose + H(+) + ATP = ADP + L-sorbose 1-phosphate
Mass and charge balanced.
Compounds:
- alpha-L-sorbopyranose (MNXM1364097; chebi:10295), C6H12O6, charge 0, SMILES OC[C@@]1(O)OC[C@H](O)[C@@H](O)[C@@H]1O
- H(+) (MNXM1; mnx:PROTON), H, charge 1, SMILES [H+]
- ATP (MNXM3; chebi:30616), C10H12N5O13P3, charge -4, SMILES NC1=NC=NC2=C1N=CN2[C@@H]1O[C@H](COP(=O)([O-])OP(=O)([O-])OP(=O)([O-])[O-])[C@@H](O)[C@H]1O
- ADP (MNXM40333; chebi:456216), C10H12N5O10P2, charge -3, SMILES NC1=NC=NC2=C1N=CN2[C@@H]1O[C@H](COP(=O)([O-])OP(=O)([O-])[O-])[C@@H](O)[C@H]1O
- L-sorbose 1-phosphate (MNXM722989; chebi:38342), C6H13O9P, charge 0, SMILES O=C(COP(=O)(O)O)[C@@H](O)[C@H](O)[C@@H](O)CO
EC numbers: 2.7.1.3 (ketohexokinase)

The same reaction in each source database:
- SABIO-RK 12053: ATP + L-Sorbose = ADP + L-Sorbose 1-phosphate
